Organism: Homo sapiens
Source: DisGeNet, disease

Members (6):
1. AGTR2, CDH1, MYH9, PPP1R12B, STAT5A, TP53BP2

Category: Carcinoma, Lobular